Relations of Homo sapiens HRH1 in Comparative Toxicogenomics Database, through Pathway Commons
Gene-to-gene relations here were derived automatically, often by joining two papers through a shared chemical. They need not mean that one gene acts on the other.

HRH1 catalyses a step that precedes the step catalysed by CGA [PMID 2419744, 23071612]; CGB3 [PMID 2419744, 19541795]; CGB5 [PMID 2419744, 19541795]; CGB8 [PMID 2419744, 19541795]; LHB [PMID 2419744, 23071612]; PTH [PMID 2419744, 15891005, 32061592]; VDR [PMID 2419744, 15883634, 16048257, 32061592].
HRH1 changes the state of AKT1 [PMID 32061592]; ALG2 [PMID 2419744, 11238657, 18997320, 19443731, 32061592]; ALOX5 [PMID 2419744, 7577949, 11238657, 19443731, 32061592]; ALPP [PMID 2419744, 11238657, 16815919, 19443731, 32061592]; ANXA5 [PMID 2419744, 11238657, 11578147, 16076491, 19443731, 32061592]; AOC1 [PMID 2419744, 11238657, 12072962, 19443731, 32061592]; ARRB2 [PMID 2419744, 25191754]; BID [PMID 2419744, 11238657, 19284563, 19443731, 32061592]; CALM1 [PMID 2419744, 11238657, 15381065, 15628869, 19443731, 32061592]; CAPN1 [PMID 2419744, 11238657, 19443731, 31398423, 32061592]; CARM1 [PMID 2419744, 20360387]; CASR [PMID 2419744, 11238657, 19443731, 32061592]; CDK5R1 [PMID 2419744, 11238657, 18242949, 19443731, 32061592]; CP [PMID 2419744, 11238657, 17242517, 19443731, 32061592]; DISC1 [PMID 2419744, 16293762]; ESR1 [PMID 2419744, 20360387]; F8 [PMID 2419744, 11238657, 11513607, 19443731, 32061592]; GABBR1 [PMID 2419744, 11238657, 15627515, 19443731, 32061592]; GABBR2 [PMID 2419744, 11238657, 15627515, 19443731, 32061592]; GAST [PMID 2419744, 9277405, 11238657, 19443731, 32061592]; GLP1R [PMID 2419744, 25191754]; GRK2 [PMID 2419744, 25191754]; HRH2 [PMID 2419744]; IL1B [PMID 2419744, 11238657, 19443731, 21320518, 32061592]; IL2 [PMID 2419744, 11238657, 19443731, 21320518, 32061592].
HRH1 changes the state of INHBA [PMID 2419744, 20074812]; ITGB1BP2 [PMID 2419744, 11238657, 19443731, 23184943, 32061592]; ITIH1 [PMID 2419744, 11238657, 16768462, 19443731, 32061592]; ITIH2 [PMID 2419744, 11238657, 16768462, 19443731, 32061592]; ITPR1 [PMID 32061592]; MAPK1 [PMID 32061592]; MAPK3 [PMID 32061592]; MARCO [PMID 2419744, 11238657, 18836211, 19443731, 32061592]; MGP [PMID 2419744, 11238657, 18369157, 19443731, 32061592]; MMP2 [PMID 2419744, 11238657, 19443731, 22314268, 32061592]; MMP9 [PMID 2419744, 11238657, 19443731, 22314268, 32061592]; OCLN [PMID 2419744, 11054866, 11238657, 19443731, 32061592]; PCDH19 [PMID 2419744, 11238657, 18469813, 19443731, 32061592]; PDE4B [PMID 2419744, 16293762]; PLCG1 [PMID 32061592]; PRL [PMID 2419744, 6197504, 11238657, 19443731, 20074812, 32061592]; PRLR [PMID 2419744, 6197504, 11238657, 19443731, 32061592]; PTK2 [PMID 2419744, 10640419, 11054866, 11238657, 12826277, 19443731 and 2 more]; RAP1B [PMID 2419744, 21693435]; RYR1 [PMID 2419744, 11238657, 15381065, 15628869, 19443731, 32061592]; S100A13 [PMID 2419744, 11238657, 16766622, 19443731, 32061592]; S100A2 [PMID 2419744, 11238657, 17239974, 19443731, 32061592]; S100A8 [PMID 2419744, 11238657, 17050004, 19443731, 32061592]; S100A9 [PMID 2419744, 11238657, 17050004, 19443731, 32061592]; SOD1 [PMID 2419744, 11238657, 19443731, 32061592].
HRH1 changes the state of SUGT1 [PMID 2419744, 11238657, 19443731, 23184943, 32061592]; TFF1 [PMID 2419744, 20360387]; TJP1 [PMID 2419744, 11054866, 11238657, 19443731, 32061592]; TNFAIP6 [PMID 2419744, 11238657, 16768462, 19443731, 32061592]; TNNC1 [PMID 2419744, 11238657, 18212018, 19443731, 32061592]; UMOD [PMID 2419744, 11238657, 19443731, 32061592, 35263610]; WNT5A [PMID 2419744, 11238657, 19443731, 24658506, 32061592].
HRH1 controls consumption of phosphatidylinositol [PMID 2419744].
HRH1 controls expression of CD40 [PMID 11306145]; CDH5 [PMID 32061592]; GUSB [PMID 11238657]; IL6 [PMID 11238657, 21255012]; PTGS2 [PMID 20040740]; PTPRC [PMID 11306145].
HRH1 controls production of 3',5'-cyclic AMP [PMID 2419744]; Ca ++ [PMID 11238657, 19443731].
HRH1 has its expression controlled by TGFB1 [PMID 30165855]; TLR4 [PMID 21255012].
HRH1 has its state changed by ABCB11 [PMID 11238657, 17133778, 19652466, 25020133]; ABCC2 [PMID 11238657, 17133778, 18180276, 19652466, 25020133]; ABL1 [PMID 2419744, 16849647, 32061592]; BCR [PMID 2419744, 16849647, 32061592]; CYP2D6 [PMID 15482930, 15932952]; HRH2 [PMID 2419744, 32061592]; SLCO1B1 [PMID 11238657, 17133778, 18180276, 18245269, 19652466, 25020133]; SLCO1B3 [PMID 11238657, 17133778, 18180276, 18245269, 19652466, 25020133].
HRH1 is affected by (S)-ropivacaine; 17beta-estradiol [PMID 30165855]; 2,2',4,4',5,5'-hexachlorobiphenyl [PMID 23146750]; 2,2',4,4'-Tetrabromodiphenyl ether [PMID 23146750]; 2-palmitoylglycerol [PMID 37199045]; 3-isobutyl-1-methyl-7H-xanthine [PMID 2419744]; 4,4'-sulfonyldiphenol [PMID 31601247]; Aflatoxin B2 alpha [PMID 30157460]; Bardoxolone methyl [PMID 28790194]; GTP [PMID 2419744]; N(alpha)-methyl-L-tryptophan [PMID 31054353]; N-Nitrosopyrrolidine [PMID 32234424]; Olopatadine; Olopatadine Hydrochloride; Resveratrol [PMID 23557933]; Zinc deficiency [PMID 18593933]; aflatoxin B1 [PMID 22100608, 27153756]; asbestos [PMID 22398240]; astemizole [PMID 12147327]; azatadine; azelastine; benzo[a]pyrene [PMID 20064835, 27901495, 32234424, 34015484]; benzo[a]pyrene diol epoxide I [PMID 20382639]; bisphenol A [PMID 29275510, 30816183, 31601247]; bupivacaine.
HRH1 is affected by cannabidiol [PMID 27918106]; cetirizine; chlorphenamine [PMID 8111568, 8870037]; cisplatin [PMID 27392435]; clemastine; clozapine; copper(II) oxide [PMID 22077320]; crocidolite asbestos [PMID 18687144]; cyclosporin A [PMID 20106945, 27989131]; desloratadine; dimetindene; diphenhydramine [PMID 1912125, 2419744]; diphenylpyraline [PMID 1912125]; doxorubicin [PMID 29803840]; fexofenadine [PMID 11238657]; fulvestrant [PMID 31601247]; gallic acid [PMID 34408198]; histamine [PMID 2419744, 11238657, 12147327, 16354729, 18360087, 23333628]; hydroxyzine; lead(0) [PMID 28903495]; lidocaine; lipopolysaccharide [PMID 21255012]; loratadine; manganese(II) chloride [PMID 27913844]; mepyramine [PMID 8111568, 8866624, 15192105, 21276809].
HRH1 is affected by methotrexate [PMID 17400583]; nickel atom [PMID 24768652, 25583101]; niclosamide [PMID 36318118]; olanzapine; paracetamol [PMID 29067470]; phorbol 13-acetate 12-myristate [PMID 23333628]; potassium chromate [PMID 22714537]; procaine; promethazine [PMID 1912125, 6869119, 15159029]; quercetin [PMID 23333628]; rifampicin [PMID 24552687]; silicon dioxide [PMID 25351596]; sodium arsenite [PMID 28589171, 34032870]; tetracaine; tributylstannane [PMID 29580985]; triprolidine [PMID 1912125, 2419744, 6869119, 11306145, 15159029]; valproic acid [PMID 25979313, 29154799].